Pathway figure: Invadopodia, a Kingdom of Non-Receptor Tyrosine Kinases
Paper: Invadopodia, a Kingdom of Non-Receptor Tyrosine Kinases. Trishna Saha, et al. Cells. 2021 Aug;10(8):2037. PMC8391121, F1
Text mining of the figure suggests these Homo sapiens genes: SRC, EGFR, EGF, NCK1, VAV2, RAC3
Text mining of the figure suggests these Mus musculus genes: Src, Egfr, Egf, Nck1, Vav2, Rac3, ras

Caption: Pyk2-mediated signaling in invadopodia. Extracellular stimulation by EGFR and integrins leads to activation of Pyk2, which tyrosine phosphorylates cortactin both directly and indirectly by activating Src and Arg kinases. Activation of Src leads to invadopodium precursor assembly and stabilization by recruiting and phosphorylating Tks5. Complete tyrosine phosphorylation of cortactin leads to activation of several signaling pathways, which induce actin polymerization and ECM degradation and consequent invadopodia-mediated tumor cell invasion, intravasation, and metastatic dissemination. While promoting cell invasion and dissemination, Arg simultaneously inhibits the Ras-MAPK pathway, which induces cell proliferation and consequent tumor growth, acting as a switch in metastatic cancer cells that govern the decision to “grow or go” (divide or invade). Inset: the coherent type I feedforward loop with AND gating (left) parallels the Pyk2-Src-Arg-cortactin pathway (right). The different NRTKs, their substrates, and invadopodial roles are described in .
